BCL2L12 (BCL2-like 12 (proline rich))
Signalling relations curated in SPIKE. Organism: Homo sapiens.

Interacts with: BCL2L1 (IP) [PMID 16189514]